Activated NTRK3 signals through PI3K

Organism: Homo sapiens
Source: Reactome R-HSA-9603381; GO: positive regulation of phosphatidylinositol 3-kinase/protein kinase B signal transduction (GO:0051897)

Part of: Signaling by NTRK3 (TRKC)

The PI3K complex, composed of PIK3R1 and PIK3CA, co-immunoprecipitates with NTRK3 (TRKC), activated by NTF3 (NT-3) treatment (Yuen and Mobley 1999). Activation of NTRK3 correlates with activating phosphorylation of AKT, the main mediator of PI3K signaling (Tognon et al. 2001, Jin et al. 2008), and is dependent on PI3K activity (Tognon et al. 2001). NTRK3-mediated activation of PI3K signaling depends on SRC activation and the adaptor protein IRS1, but the exact mechanism is not known (Morrison et al. 2002, Lannon et al. 2004, Jin et al. 2008).
PMID: 14668342, 10486198, 11751416, 12173038, 17991742

Steps in order:

Step 1. Activated NTRK3 binds SRC
Endogenous SRC binds to endogenous, activated, NTRK3 (TRKC) in both human and mouse cells (Jin et al. 2008)
MyrG-SRC + NTF3:p-5Y-NTRK3 homodimer -> NTF3:p-5Y-NTKR3 homodimer:MyrG-SRC
Location: plasma membrane
Where:
  MyrG-SRC: with N-myristoylglycine at 2
  NTF3:p-5Y-NTRK3 homodimer = complex of NTF3 homodimer, 2 p-5Y-NTRK3
  NTF3 homodimer = complex of 2 NTF3
  p-5Y-NTRK3: with O4'-phospho-L-tyrosine at 516, O4'-phospho-L-tyrosine at 705, O4'-phospho-L-tyrosine at 709, O4'-phospho-L-tyrosine at 710, O4'-phospho-L-tyrosine at 834
  NTF3:p-5Y-NTKR3 homodimer:MyrG-SRC = complex of MyrG-SRC, NTF3:p-5Y-NTRK3 homodimer
PMID: 17991742
Follows, from another pathway: NTRK3 dimers trans-autophosphorylate (in NTF3 activates NTRK3 signaling)
Next: step 2

Step 2. Activated NTRK3 promotes SRC autophosphorylation
Binding of SRC to activated NTRK3 (TRKC) promotes activating SRC autophosphorylation (Jin et al. 2008).
ATP [cytosol] + NTF3:p-5Y-NTKR3 homodimer:MyrG-SRC [plasma membrane] -> ADP [cytosol] + NTF3:p-5Y-NTRK3 homodimer:MyrG-p-Y419-SRC [plasma membrane]
Catalysed by: NTF3:p-5Y-NTKR3 homodimer:MyrG-SRC [plasma membrane], protein tyrosine kinase activity (active unit: MyrG-SRC) (EC 2.7.10.2)
Where:
  NTF3:p-5Y-NTRK3 homodimer:MyrG-p-Y419-SRC = complex of NTF3:p-5Y-NTRK3 homodimer, MyrG-p-Y419-SRC
  MyrG-p-Y419-SRC: with N-myristoylglycine at 2, O4'-phospho-L-tyrosine at 419
PMID: 17991742
Next: step 3, step 5

Step 3. Activated NTRK3 binds IRS1
Activated wild-type NTRK3 (TRKC), as well as constitutively active ETV6-NTRK3 oncogene, a product of translocation between ETV6 and NTRK3 gene loci in congenital fibrosarcoma and cellular mesoblastic nephroma, are able to bind to adaptor protein IRS1 (Morrison et al. 2002, Lannon et al. 2004, Jin et al. 2008). Binding of IRS1 to NTRK3 is enhanced in the presence of SRC (Jin et al. 2008).
(NTF3:p-5Y-NTRK3 homodimer,NTF3:p-5Y-NTRK3 homodimer:MyrG-p-Y419-SRC) [plasma membrane] + IRS1(1-1242) [cytosol] -> (NTF3:p-5Y-NTRK3 homodimer,NTF3:p-5Y-NTRK3 homodimer:MyrG-p-Y419-SRC):IRS1 [plasma membrane]
Where:
  (NTF3:p-5Y-NTRK3 homodimer,NTF3:p-5Y-NTRK3 homodimer:MyrG-p-Y419-SRC) = any of NTF3:p-5Y-NTRK3 homodimer, NTF3:p-5Y-NTRK3 homodimer:MyrG-p-Y419-SRC
  (NTF3:p-5Y-NTRK3 homodimer,NTF3:p-5Y-NTRK3 homodimer:MyrG-p-Y419-SRC):IRS1 = complex of (NTF3:p-5Y-NTRK3 homodimer,NTF3:p-5Y-NTRK3 homodimer:MyrG-p-Y419-SRC), IRS1(1-1242)
PMID: 14668342, 12173038, 17991742
Follows, from another pathway: NTRK3 dimers trans-autophosphorylate (in NTF3 activates NTRK3 signaling)
Next: step 5

Step 4. Activated NTRK3 binds PI3K
The PI3K complex, composed of the catalytic subunit PIK3CA and the regulatory subunit PIK3R1, co-immunoprecipitates with activated NTRK3. It is uncertain whether the interaction between NTRK3 and PI3K is direct or if adaptor protein(s) are involved (Yuen and Mobley 1999).
NTF3:p-5Y-NTRK3 homodimer [plasma membrane] + PIK3CA:PIK3R1 [cytosol] -> NTF3:p-5Y-NTRK3 homodimer:PI3K [plasma membrane]
Where:
  PIK3CA:PIK3R1 = complex of PIK3CA, PIK3R1
  NTF3:p-5Y-NTRK3 homodimer:PI3K = complex of NTF3:p-5Y-NTRK3 homodimer, PIK3CA:PIK3R1
Follows, from another pathway: NTRK3 dimers trans-autophosphorylate (in NTF3 activates NTRK3 signaling)
Next: step 5
Leads on, in another pathway, to: PI3K phosphorylates PIP2 to PIP3 (in PI3K/AKT Signaling)

Step 5. Activated NTRK3 stimulates PI3K activity
Activation of PI3K signaling downstream of NTRK3 (TRKC) is evident from PI3K-dependent activating phosphorylation of AKT in response to NTRK3 activity. SRC and IRS1 contribute to NTRK3-mediated induction of PI3K activity, but the exact mechanism is not known (Tognon et al. 2001, Jin et al. 2008).
PIP2 [plasma membrane] + ATP [cytosol] -> PIP3 [plasma membrane] + ADP [cytosol]
Catalysed by: NTF3:p-5Y-NTRK3 homodimer:PI3K [plasma membrane], 1-phosphatidylinositol-4,5-bisphosphate 3-kinase activity (active unit: PIK3CA:PIK3R1) (EC 2.7.1.153)
Activators (+): NTF3:p-5Y-NTRK3 homodimer:MyrG-p-Y419-SRC,(NTF3:p-5Y-NTRK3 homodimer,NTF3:p-5Y-NTRK3 homodimer:MyrG-p-Y419-SRC) [plasma membrane]
Where:
  PIP2 = 1-phosphatidyl-1D-myo-inositol 4,5-bisphosphate(5-)
  PIP3 = 1-phosphatidyl-1D-myo-inositol 3,4,5-trisphosphate(7-)
  NTF3:p-5Y-NTRK3 homodimer:MyrG-p-Y419-SRC,(NTF3:p-5Y-NTRK3 homodimer,NTF3:p-5Y-NTRK3 homodimer:MyrG-p-Y419-SRC) = any of (NTF3:p-5Y-NTRK3 homodimer,NTF3:p-5Y-NTRK3 homodimer:MyrG-p-Y419-SRC):IRS1, NTF3:p-5Y-NTRK3 homodimer:MyrG-p-Y419-SRC

Genes (6): IRS1, NTF3, NTRK3, PIK3CA, PIK3R1, SRC